N(6)-methyl-L-lysyl-[protein] (cpd42422) in ModelSEED biochemistry

Formed in:
- H2O + Sulfur-Acceptors + N(6),N(6)-dimethyl-L-lysyl-[protein] <=> Formaldehyde + Donor-H2 + N(6)-methyl-L-lysyl-[protein] (rxn50189)
- S-Adenosyl-L-methionine + L-lysyl-[protein] <=> S-Adenosyl-homocysteine + H+ + N(6)-methyl-L-lysyl-[protein] (rxn53200)
- O2 + 2-Oxoglutarate + N(6),N(6)-dimethyl-L-lysyl-[protein] <=> CO2 + Succinate + Formaldehyde + N(6)-methyl-L-lysyl-[protein] (rxn55160)
Consumed in:
- S-Adenosyl-L-methionine + N(6)-methyl-L-lysyl-[protein] <=> S-Adenosyl-homocysteine + H+ + N(6),N(6)-dimethyl-L-lysyl-[protein] (rxn53654)
- H2O + Sulfur-Acceptors + N(6)-methyl-L-lysyl-[protein] <=> Formaldehyde + Donor-H2 + L-lysyl-[protein] (rxn54635)
- O2 + 2-Oxoglutarate + N(6)-methyl-L-lysyl-[protein] <=> CO2 + Succinate + Formaldehyde + L-lysyl-[protein] (rxn54961)